Gene cluster studied by experiment.
Organism: Bacteroides fragilis
Genome: AP006841.1, 2022215-2049211
Loci: BF1729-BF1741
Evidence: enzyme activity assay
PMID: 22449996

Genes in order:

BF1729, 1-1635 (+): CAZyme, CBM93 + GH33
BF1730, 1667-3679 (+): CAZyme, GH20
BF1731, 3700-4362 (+): sialate O-acetylesterase
BF1732, 4359-6431 (+): CAZyme, CE3 + CE20
BF1733, 6453-9023 (+): CAZyme, GH2
BF1734, 9043-11367 (+): CAZyme, GH20 + CBM32
BF1735, 11378-12592 (+): conserved hypothetical protein
BF1736, 12660-14732 (+): CAZyme, GH20
BF1737, 14793-17042 (+): CAZyme, GH92
BF1738, 17056-19557 (+): CAZyme, GH2
BF1739, 19654-22398 (+): transporter, TC 1.B.14.6.1
BF1740, 22413-24044 (+): putative outer membrane protein involved in nutrient binding
BF1741, 24211-26997 (+): CAZyme, GH2

Name of this entry: host glycan degradation  locus of Bacteroides fragilis (PUL0348).